MNXR156658: R 3 Hydroxypentanoic acid exchange

Reaction: (3R)-3-hydroxypentanoate (MNXM1092465) [side 1] = (3R)-3-hydroxypentanoate (MNXM1092465) [side 2]
Mass and charge balanced. Transport between compartments.
Compounds:
- (3R)-3-hydroxypentanoate (MNXM1092465; chebi:138588), C5H9O3, charge -1, SMILES CC[C@@H](O)CC(=O)[O-]

The same reaction in each source database:
- BiGG EX_R_3hpt_e (R 3 Hydroxypentanoic acid exchange): 3 Hydroxypentanoic acid [model boundary] = 3 Hydroxypentanoic acid [extracellular]
- BiGG RHA50tex (R 3 Hydroxy acid transport diffusion C50 extracellular to periplasm): 3 Hydroxypentanoic acid [extracellular] = 3 Hydroxypentanoic acid [periplasm]
- BiGG RHA50tpp (R 3 Hydroxy acid transport diffusion C50 periplasm): 3 Hydroxypentanoic acid [cytosol] = 3 Hydroxypentanoic acid [periplasm]
